One subsystem of iCHOv1, a genome-scale metabolic model of Cricetulus griseus: 66 reactions and 56 genes.

1. 5-Hydroxyindoleacetaldehyde:NAD+ oxidoreductase (mito), EC 1.2.1.3
   5-Hydroxyindoleacetaldehyde + H2O + NAD+ => 5-Hydroxyindoleacetate + 2 H+ + NADH  (mitochondria)
   Genes: Aldh1b1 or Aldh4a1 or Aldh2 or Aldh7a1 or LOC100757658 or Aldh9a1

2. Acetyl-CoA C-acetyltransferase, EC 2.3.1.9
   2 Acetyl-CoA <=> Acetoacetyl-CoA + CoA  (cytosol)
   Genes: LOC100760000

3. Acetyl CoA C acetyltransferase  mitochondrial, EC 2.3.1.9
   2 Acetyl-CoA <=> Acetoacetyl-CoA + CoA  (mitochondria)
   Genes: (Hadha and Hadhb) or Acat1

4. 3-Hydroxybutanoyl-CoA:NAD+ oxidoreductase, mitochondria, EC 1.1.1.35
   Acetoacetyl-CoA + H+ + NADH <=> (S)-3-Hydroxybutanoyl-CoA + NAD+  (mitochondria)
   Genes: Hsd17b10 or Hadh or (Hadha and Hadhb)

5. 3-Hydroxybutanoyl-CoA hydro-lyase, mitochondria, EC 4.2.1.150, 4.2.1.17, 4.2.1.55
   (S)-3-Hydroxybutanoyl-CoA <=> Crotonoyl-CoA + H2O  (mitochondria)
   Genes: Auh or (Hadha and Hadhb) or Echs1

6. 5-Hydroxykynurenamine decarboxy-lyase, EC 4.1.1.28
   5-Hydroxykynurenine + H+ => 5-Hydroxykynurenamine + CO2  (cytosol)
   Genes: Ddc

7. 5-Hydroxykynurenamine:oxygen oxidoreductase(deaminating)(flavin-containing), EC 1.4.3.4
   5-Hydroxykynurenamine + O2 => 4,6-Dihydroxyquinoline + Hydrogen peroxide + Ammonium  (cytosol)
   Genes: LOC100760815 or Maob

8. 3-Hydroxy-L-kynurenine:2-oxoglutarate aminotransferase, EC 2.6.1.7
   2-Oxoglutarate + 3 Hydroxy L kynurenine => 4-(2-Amino-3-hydroxyphenyl)-2,4-dioxobutanoate + L-Glutamate  (mitochondria)
   Genes: Got2 or LOC100771752 or Kyat3 or Kyat1

9. Spontaneous reaction
   4-(2-Amino-3-hydroxyphenyl)-2,4-dioxobutanoate <=> Xanthurenic acid + H2O  (mitochondria)
   Genes: none (spontaneous)

10. Aldehyde dehydrogenase  indole 3 acetaldehyde  NAD   mitochondrial, EC 1.2.1.3
   H2O + Indole 3 acetaldehyde + NAD+ => 2 H+ + Indole 3 acetate + NADH  (mitochondria)
   Genes: Aldh1b1 or Aldh2

11. Glutaryl-CoA dehydrogenase (mitochondria), EC 1.3.8.6, 1.3.99.7
   FAD + Glutaryl-CoA mitochondria + H+ => Crotonoyl-CoA + CO2 + FADH2  (mitochondria)
   Genes: Gcdh

12. (S)-3-Hydroxybutanoyl-CoA:NAD oxidoreductase, EC 1.1.1.35
   Acetoacetyl-CoA + H+ + NADH <=> (S)-3-Hydroxybutanoyl-CoA + NAD+  (peroxisome/glyoxysome)
   Genes: Ehhadh or Hsd17b4

13. (S)-3-Hydroxybutanoyl-CoA hydro-lyase, EC 4.2.1.150, 4.2.1.17, 4.2.1.55
   (S)-3-Hydroxybutanoyl-CoA <=> Crotonoyl-CoA + H2O  (peroxisome/glyoxysome)
   Genes: Ehhadh or Hsd17b4 or Ech1

14. L-Kynurenine:2-oxoglutarate aminotransferase, mitochondrial, EC 2.6.1.7
   L Kynurenine + 2-Oxoglutarate => 4-(2-Aminophenyl)-2,4-dioxobutanoate + L-Glutamate  (mitochondria)
   Genes: Got2 or LOC100771752 or Kyat3 or Kyat1

15. 4-(2-Aminophenyl)-2,4-dioxobutanoate dehydratase (mitochondrial)
   4-(2-Aminophenyl)-2,4-dioxobutanoate <=> H2O + 4-Hydroxy-2-quinolinecarboxylic acid  (mitochondria)
   Genes: none (spontaneous)

16. L-Tryptophan decarboxy-lyase, EC 4.1.1.28
   H+ + L-Tryptophan => CO2 + Tryptamine cytosol  (cytosol)
   Genes: Ddc

17. RE2128
   Formaldehyde + Tryptamine cytosol <=> 1,2,3,4-tetrahydro-beta-carboline + H2O  (cytosol)

18. Tryptamine:oxygen oxidoreductase(deaminating)(flavin-containing), EC 1.4.3.4, 1.4.3.22, 1.4.3.6, 1.4.3.21, 1.5.3.17, 1.4.3.5
   H2O + O2 + Tryptamine cytosol => Hydrogen peroxide + Indole 3 acetaldehyde + Ammonium  (cytosol)
   Genes: LOC100771382 or LOC100760815 or Aoc2 or Maob

19. Aldehyde dehydrogenase (indole-3-acetaldehyde, NAD), EC 1.2.1.3
   H2O + Indole 3 acetaldehyde + NAD+ => 2 H+ + Indole 3 acetate + NADH  (cytosol)

20. RE2133, EC 2.1.1.278
   S-Adenosyl-L-methionine + Indole 3 acetate => Methyl indole-3-acetate + S-Adenosyl-L-homocysteine  (cytosol)

21. Melatonin:oxygen 2,3-dioxygenase (indole-decyclizing), EC 1.13.11.52
   Melatn c + O2 => Formyl-N-acetyl-5-methoxykynurenamine  (cytosol)
   Genes: Ido2 or Ido1

22. RE2439
   4 H+ + 3 Melatn c + 4 Superoxide anion <=> 3 Formyl-N-acetyl-5-methoxykynurenamine + 2 H2O  (cytosol)

23. RE2440
   2 Formyl-N-acetyl-5-methoxykynurenamine + Hydrogen peroxide <=> 2 N-acetyl-5-methoxykynuramine + CO2 + Formate + H+  (cytosol)

24. N-Formylanthranilate amidohydrolase Tryptophan metabolism EC:3.5.1.9
   H2O + N-Formylanthranilate <=> Anthranilate + Formate + H+  (cytosol)

25. Melatonin:NADP oxidoreductase
   H+ + Melatn c + NADPH + O2 => 6hoxmelatn c + H2O + NADP+  (cytosol)
   Genes: (LOC100753681 or LOC100751269 or LOC100759241 or LOC100755851 or LOC100754177) and Por

26. RE2426
   H2O + Melatn c <=> 6hoxmelatn c + 2 H+  (cytosol)

27. Alcohol Dehydrogenase
   5-hydroxytryptophol + NADP+ <=> 5-Hydroxyindoleacetaldehyde + H+ + NADPH  (cytosol)

28. 5-Hydroxyindoleacetaldehyde:oxygen oxidoreductase, EC 1.2.3.1
   5-Hydroxyindoleacetaldehyde + H2O + O2 => 5-Hydroxyindoleacetate + Hydrogen peroxide + H+  (cytosol)
   Genes: LOC100759157 or LOC100760212 or LOC100765484 or LOC100765774 or LOC100760504

29. 5-Hydroxyindoleacetaldehyde:NAD+ oxidoreductase, EC 1.2.1.3
   5-Hydroxyindoleacetaldehyde + H2O + NAD+ <=> 5-Hydroxyindoleacetate + 2 H+ + NADH  (cytosol)
   Genes: Aldh7a1 or LOC100757658 or Aldh1b1

30. RE1711, EC 1.1.1.1
   5-hydroxytryptophol + NAD+ <=> 5-Hydroxyindoleacetaldehyde + H+ + NADH  (cytosol)
   Genes: LOC100767633 or (LOC100773005 or LOC100756617)

31. RE2476
   D-Mannose + L-Tryptophan <=> 1-(1,2,3,4,5-pentahydroxypent-1-yl)-1,2,3,4-tetrahydro-beta-carboline-3-carboxylate + H2O  (cytosol)

32. RE2477
   Beta-carboline + S-Adenosyl-L-methionine => Harman + S-Adenosyl-L-homocysteine + H+  (cytosol)

33. Catechol O-Methyltransferase
   5-hydroxytryptophol + S-Adenosyl-L-methionine => 5-methoxytryptophol + S-Adenosyl-L-homocysteine + H+  (cytosol)

34. RE2442
   3-hydroxykynurenine-O-beta-D-glucoside + H+ + NADH <=> 4-(2-amino-3-hydroxyphenyl)-4-oxobutanoic acid O-glucoside + NAD+ + Ammonium  (cytosol)

35. RE2443
   3-hydroxykynurenine-O-beta-D-glucoside + Reduced glutathione <=> Glutathionyl-3-hydroxykynurenine glucoside + H2O  (cytosol)

36. RE2443
   3-hydroxykynurenine-O-beta-D-glucoside + Reduced glutathione <=> Glutathionyl-3-hydroxykynurenine glucoside + H2O  (mitochondria)

37. L-Tryptophan,tetrahydrobiopterin:oxygen oxidoreductase (5-hydroxylating)
   O2 + Tetrahydrobiopterin + L-Tryptophan => 5-Hydroxy-L-tryptophan + Tetrahydrobiopterin-4a-carbinolamine  (cytosol)
   Genes: Tph1 or Tph2

38. 5-Hydroxy-L-tryptophan decarboxy-lyase, EC 4.1.1.28
   5-Hydroxy-L-tryptophan + H+ => CO2 + Serotonin  (cytosol)
   Genes: Ddc

39. 5-Hydroxytryptamine:oxygen oxidoreductase(deaminating)(flavin-containing), EC 1.4.3.4, 1.4.3.22, 1.4.3.21
   H2O + O2 + Serotonin => 5-Hydroxyindoleacetaldehyde + Hydrogen peroxide + Ammonium  (cytosol)
   Genes: LOC100760815 or Maob

40. RE2129
   Formaldehyde + Serotonin <=> 6-hydroxy-1,2,3,4-tetrahydro-beta-carboline + H2O  (cytosol)

41. 5-Hydroxytryptamine:oxygen 2,3-dioxygenase (indole-decyclizing), EC 1.13.11.52
   O2 + Serotonin => Formyl-5-hydroxykynurenamine  (cytosol)
   Genes: Ido2 or Ido1

42. Acetyl-CoA:aralkylamine N-acetyltransferase, EC 2.3.1.87
   Acetyl-CoA + Serotonin => N-Acetylserotonin + CoA + H+  (cytosol)
   Genes: Aanat

43. S-Adenosyl-L-methionine:amine N-methyltransferase (srtn), EC 2.1.1.49
   S-Adenosyl-L-methionine + Serotonin => S-Adenosyl-L-homocysteine + H+ + N-Methylserotonin  (cytosol)
   Genes: Inmt

44. 5-Hydroxy-L-tryptophan:oxygen 2,3-dioxygenase (indole-decyclizing), EC 1.13.11.52
   5-Hydroxy-L-tryptophan + O2 => 5-Hydroxy-N-formylkynurenine  (cytosol)
   Genes: Ido2 or Ido1

45. L Tryptophanoxygen 2 3 oxidoreductase  decyclizing, EC 1.13.11.52, 1.13.11.11
   O2 + L-Tryptophan => L Formylkynurenine  (cytosol)
   Genes: Ido2 or Ido1 or Tdo2

46. N Formyl L kynurenine amidohydrolase, EC 3.5.1.9
   L Formylkynurenine + H2O => L Kynurenine + Formate + H+  (cytosol)
   Genes: Afmid

47. Kynureninase, EC 3.7.1.3
   L Kynurenine + H2O => L-Alanine + Anthranilate + H+  (cytosol)
   Genes: LOC100771448

48. Kynurenine 3 monooxygenase, EC 1.14.13.9
   L Kynurenine + H+ + NADPH + O2 => H2O + 3 Hydroxy L kynurenine + NADP+  (cytosol)
   Genes: Kmo

49. 3-Hydroxy-L-kynurenine:2-oxoglutarate aminotransferase, EC 2.6.1.7
   2-Oxoglutarate + 3 Hydroxy L kynurenine => 4-(2-Amino-3-hydroxyphenyl)-2,4-dioxobutanoate + L-Glutamate  (cytosol)
   Genes: Kyat1

50. Spontaneous reaction
   4-(2-Amino-3-hydroxyphenyl)-2,4-dioxobutanoate <=> Xanthurenic acid + H2O  (cytosol)
   Genes: none (spontaneous)

51. RE2594
   Xanthurenic acid <=> Oxoxanthurenate; 8-Hydroxy-4-oxo-3,4-dihydro-2-quinolinecarboxylate + H+  (cytosol)

52. RE2596
   3-hydroxykynurenine-O-beta-D-glucoside + 2-Oxoglutarate <=> Xanthurenate-8-O-beta-D-glucoside + L-Glutamate + H2O  (cytosol)

53. 3-Hydroxykynurenamine decarboxy-lyase, EC 4.1.1.-
   3 Hydroxy L kynurenine + H+ => 3-Hydroxykynurenamine + CO2  (cytosol)
   Genes: Ddc

54. 3-Hydroxykynurenamine:oxygen oxidoreductase(deaminating)(flavin-containing), EC 1.4.3.4
   3-Hydroxykynurenamine + O2 => 4,8-Dihydroxyquinoline + Hydrogen peroxide + Ammonium  (cytosol)
   Genes: LOC100760815 or Maob

55. 3 Hydroxy L kynurenine hydrolase, EC 3.7.1.3
   H2O + 3 Hydroxy L kynurenine => 3 Hydroxyanthranilate + L-Alanine  (cytosol)
   Genes: LOC100771448

56. 3 hydroxyanthranilate 3 4 dioxygenase, EC 1.13.11.6
   3 Hydroxyanthranilate + O2 => 2 Amino 3 carboxymuconate semialdehyde + H+  (cytosol)
   Genes: Haao

57. Picolinic acid decarboxylase, EC 4.1.1.45
   2 Amino 3 carboxymuconate semialdehyde + H+ => 2-Aminomuconate 6-semialdehyde + CO2  (cytosol)
   Genes: Acmsd

58. Aminomuconate-semialdehyde dehydrogenase, EC 1.2.1.32
   2-Aminomuconate 6-semialdehyde + H2O + NAD+ <=> 2-Aminomuconate + 2 H+ + NADH  (cytosol)

59. 2-aminomuconate reductase, EC 1.5.1.-
   2-Aminomuconate + H2O + H+ + NADPH => 2 Oxoadipate + NADP+ + Ammonium  (cytosol)

60. 2-oxoadipate shuttle (cytosol/mitochondria)
   2 Oxoadipate [cytosol] + 2-Oxoglutarate [mitochondria] <=> 2 Oxoadipate [mitochondria] + 2-Oxoglutarate [cytosol]
   Genes: Slc25a21

61. L-Kynurenine:2-oxoglutarate aminotransferase, EC 2.6.1.7
   L Kynurenine + 2-Oxoglutarate => 4-(2-Aminophenyl)-2,4-dioxobutanoate + L-Glutamate  (cytosol)
   Genes: Kyat1

62. 4-(2-Aminophenyl)-2,4-dioxobutanoate dehydratase
   4-(2-Aminophenyl)-2,4-dioxobutanoate <=> H2O + 4-Hydroxy-2-quinolinecarboxylic acid  (cytosol)
   Genes: none (spontaneous)

63. RE0549
   2-Aminomuconate 6-semialdehyde <=> Picolinic acid; pyridine-2-carboxylic acid + H2O + H+  (cytosol)

64. Quinolinate Synthase  Eukaryotic
   2 Amino 3 carboxymuconate semialdehyde => H2O + H+ + Quinolinate  (cytosol)

65. L-Formylkynurenine hydrolase, EC 3.7.1.3
   L Formylkynurenine + H2O => L-Alanine + H+ + N-Formylanthranilate  (cytosol)
   Genes: LOC100771448

66. L-Tryptophan oxidase, EC 1.4.3.2
   H2O + O2 + L-Tryptophan => Hydrogen peroxide + Indolepyruvate + Ammonium  (cytosol)
   Genes: LOC100753207 or Il4i1

Subsystem: TRYPTOPHAN METABOLISM